Signaling pathways in TCSCs
Crosstalk between thyroid CSCs and immune cells: basic principles and clinical implications. Xiaoxiao Li, et al. Front Immunol. 2024;15(NA). PMC11703838, F2

Signaling pathways in TCSCs. (A) Wnt/β-catenin signaling pathway. KDM1A demethylates APC2 and DKK1, triggers Wnt signaling, starts the transcription of downstream target genes, and raises expression of stemness marker proteins. GSK-LSD1 effectively blocked KDM1A’s demethylation, preventing the abnormal stimulation of the Wnt/β-catenin pathway. (B) Notch signaling pathway. The ligand attaches itself to the Notch extracellular receptor, releasing the Notch intracellular structural domain (NICD). This NICD enters the nucleus and interacts with the CSL to control the expression of target genes downstream. Crenigacestat efficiently prevents TCSCs-driven tumor growth in vivo by reducing aldehyde dehydrogenase activity and blocking the Notch1-cMYC signaling pathway, which prevents the development of tumor balls. (C) Hippo signaling pathway. The Hh ligand attaches to the extracellular structural domain of PTCH upon activation of Hh signaling, blocking the receptor and removing its inhibitory action on SMO. Gli proteins can be dephosphorylated and transformed into their active state when Sufu’s function is inhibited by Smo. Target genes (like Snail) are expressed more when activated Gli1 enters the nucleus. By inhibiting Gli1, GANT61 suppresses the Shh pathway, delaying the formation of tumors fueled by TCSCs. (D) JAK/STAT signaling pathway. The cytokines control target gene transcription by binding to membrane receptors, activating JAKs, and mediating STAT phosphorylation into the nucleus. Through their targeting of the JAK/STAT3 signaling pathway, curcumin and cucurbitacin suppressed the expression of stemness genes and the tumor-promoting potential of TCSCs. (E) PI3K/AKT-SOX2 signaling. Diallyl trisulphide inhibited the tumorigenic ability of TCSCs by inhibiting the PI3K/AKT pathway, reducing the phosphorylation level of AKT and downstream SOX2 expression

Automatic matches of the figure's words to Homo sapiens gene names (unchecked): KDM1A, APC, CTNNB1, SMO, KIF7, SUFU, STAT3, GLI3, GLI1, GLI2, MAML1, SOX2, NANOG
